MNXR199190: reaction in the MetaNetX namespace

Reaction: prefumagillin (MNXM1378289) + Acyl-carrier protein (MNXM740694) = Dodecapentaenoyl-[acyl-carrier protein] (MNXM1562548) + fumagillol (MNXM53983)
Not balanced or not checked.
Compounds:
- prefumagillin (MNXM1378289; chebi:193520), C28H38O5, charge 0, SMILES C/C=C/C=C/C=C/C=C/C=C/C(=O)O[C@@H]1CC[C@]2(CO2)[C@@H]([C@@]2(C)O[C@@H]2CC=C(C)C)[C@@H]1OC
- Acyl-carrier protein (MNXM740694; keggC:C00229), H4S*, charge 0, SMILES [H]S[*]([H])([H])[H]
- Dodecapentaenoyl-[acyl-carrier protein] (MNXM1562548; keggC:C22651), C12H13OS*, charge 0, SMILES [*]SC(=O)/C=C/C=C/C=C/C=C/C=C/C
- fumagillol (MNXM53983; chebi:324935), C16H26O4, charge 0, SMILES CO[C@@H]1[C@H](O)CC[C@]2(CO2)[C@H]1[C@@]1(C)O[C@@H]1CC=C(C)C

The same reaction in each source database:
- KEGG R13146: Fumagillol + Dodecapentaenoyl-[acyl-carrier protein] <=> Prefumagillin + Acyl-carrier protein
